One subsystem of Thomas2014 - The effect of aspirin resistance on platelet metabolism (constraint-based modelling) (BioModels MODEL1401290000), a genome-scale metabolic model of an unnamed organism: 38 reactions and 9 genes.

- 10-formyltetrahydrofolate-[Glu](6) mitochondria [mitochondrion] -> 10-formyltetrahydrofolate-[Glu](6) cytosol [cytosol]. 6-glutamyl-10FTHF transport, mitochondrial, no gene assigned.
- 10-formyltetrahydrofolate-[Glu](7) mitochondria [mitochondrion] -> 10-formyltetrahydrofolate-[Glu](7) cytosol [cytosol]. 7-glutamyl-10FTHF transport, mitochondrial, no gene assigned.
- 4-Aminobutanoate cytosol [cytosol] <-> 4-Aminobutanoate mitochondria [mitochondrion]. 4-aminobutanoate mitochondrial transport via diffusion, no gene assigned.
- L-Asparagine cytosol [cytosol] -> L-Asparagine mitochondria [mitochondrion]. L-asparagine transport, mitochondrial, no gene assigned.
- beta-Alanine cytosol [cytosol] <-> beta-Alanine mitochondria [mitochondrion]. Beta-alanine reversible mitochondrial transport (diffusion), no gene assigned.
- L-Carnitine mitochondria [mitochondrion] -> L-Carnitine cytosol [cytosol]. L-carnitine transport out of mitochondria via diffusion, encoded by 788.
- Hydrogen cyanide cytosol [cytosol] <-> Hydrogen cyanide mitochondria [mitochondrion]. Cyanide transport via diffusion (mitochondrial), no gene assigned.
- N,N-Dimethylglycine cytosol [cytosol] <-> N,N-Dimethylglycine mitochondria [mitochondrion]. dimethylglycine transport via diffusion (cytosol to mitochondria), no gene assigned.
- Formaldehyde mitochondria [mitochondrion] <-> Formaldehyde cytosol [cytosol]. formaldehyde transport via diffusion (mitochondrial), no gene assigned.
- Fumarate cytosol [cytosol] + Sulfite mitochondria [mitochondrion] <-> Fumarate mitochondria [mitochondrion] + Sulfite cytosol [cytosol]. Fumarate:sulfite antiport, mitochondrial, encoded by 1468.
- Fumarate cytosol [cytosol] + Thiosulfate mitochondria [mitochondrion] <-> Thiosulfate cytosol [cytosol] + Fumarate mitochondria [mitochondrion]. Fumarate:thiosulfate antiport, mitochondrial, encoded by 1468.
- Phosphate mitochondria [mitochondrion] + Fumarate cytosol [cytosol] <-> Phosphate cytosol [cytosol] + Fumarate mitochondria [mitochondrion]. fumarate transport, mitochondrial, encoded by 1468.
- Phosphate mitochondria [mitochondrion] + L-Malate cytosol [cytosol] <-> Phosphate cytosol [cytosol] + L-Malate mitochondria [mitochondrion]. malate transport, mitochondrial, encoded by 1468.
- L-Malate cytosol [cytosol] + Sulfite mitochondria [mitochondrion] <-> Sulfite cytosol [cytosol] + L-Malate mitochondria [mitochondrion]. Malate:sulfite antiport, mitochondrial, encoded by 1468.
- L-Malate cytosol [cytosol] + Thiosulfate mitochondria [mitochondrion] <-> Thiosulfate cytosol [cytosol] + L-Malate mitochondria [mitochondrion]. Malate:thiosulfate antiport, mitochondrial, encoded by 1468.
- Succinate cytosol [cytosol] + Phosphate mitochondria [mitochondrion] <-> Succinate mitochondria [mitochondrion] + Phosphate cytosol [cytosol]. succinate transport, mitochondrial, encoded by 1468.
- L-Glutamine cytosol [cytosol] -> L-Glutamine mitochondria [mitochondrion]. L-glutamine transport via electroneutral transporter, no gene assigned.
- Hydrogen peroxide cytosol [cytosol] <-> Hydrogen peroxide mitochondria [mitochondrion]. hydrogen peroxide mitochondrial transport, no gene assigned.
- Superoxide anion cytosol [cytosol] <-> Superoxide anion mitochondria [mitochondrion]. superoxide anion transport via diffusion (mitochondria), no gene assigned.
- O2 cytosol [cytosol] <-> O2 mitochondria [mitochondrion]. O2 transport (diffusion), no gene assigned.
- Protoheme mitochondria [mitochondrion] <-> Protoheme cytosol [cytosol]. Heme transport to cytosol, no gene assigned.
- L-Proline cytosol [cytosol] <-> L-Proline mitochondria [mitochondrion]. L-proline transport, mitochondrial, no gene assigned.
- Thiocyanate mitochondria [mitochondrion] -> Thiocyanate cytosol [cytosol]. Thiocyanate transport via diffusion (mitochondrial), no gene assigned.
- 5,6,7,8-Tetrahydrofolate cytosol [cytosol] <-> 5,6,7,8-Tetrahydrofolate mitochondria [mitochondrion]. 5,6,7,8-Tetrahydrofolate transport, diffusion, mitochondrial, no gene assigned.
- Acetyl-CoA cytosol [cytosol] -> Acetyl-CoA mitochondria [mitochondrion]. Acetyl-CoA:CoA antiporter, mitochondrial, no gene assigned.
- ATP mitochondria [mitochondrion] + ADP cytosol [cytosol] -> ADP mitochondria [mitochondrion] + ATP cytosol [cytosol]. ADP/ATP transporter, mitochondrial (EC 2.7.4.6), encoded by 291 or 292 or 293.
- H2O cytosol [cytosol] <-> H2O mitochondria [mitochondrion]. H2O transport, mitochondrial, encoded by 343.
- CO2 cytosol [cytosol] <-> CO2 mitochondria [mitochondrion]. CO2 transport (diffusion), mitochondrial, no gene assigned.
- Coenzyme A cytosol [cytosol] <-> Coenzyme A mitochondria [mitochondrion]. CoA transporter, encoded by 8034.
- 3-Methyl-2-oxobutanoate cytosol [cytosol] + H+ cytosol [cytosol] -> 3-Methyl-2-oxobutanoate mitochondria [mitochondrion] + H+ mitochondria [mitochondrion]. 3-methyl-2-oxobutanoate mitochondrial transport via proton symport, no gene assigned.
- L-Lysine cytosol [cytosol] + H+ mitochondria [mitochondrion] <-> L-Lysine mitochondria [mitochondrion] + H+ cytosol [cytosol]. Lysine mitochondrial transport via ornithine carrier, encoded by 10166.
- H+ cytosol [cytosol] + (S)-3-Methyl-2-oxopentanoate cytosol [cytosol] -> (S)-3-Methyl-2-oxopentanoate mitochondria [mitochondrion] + H+ mitochondria [mitochondrion]. 3-Methyl-2-oxopentanoate mitochondrial transport via proton symport, no gene assigned.
- H+ cytosol [cytosol] + Ornithine mitochondria [mitochondrion] <-> Ornithine cytosol [cytosol] + H+ mitochondria [mitochondrion]. ornithine mitochondrial transport via proton antiport, encoded by 10166.
- L-Citrulline cytosol [cytosol] + H+ cytosol [cytosol] + Ornithine mitochondria [mitochondrion] <-> H+ mitochondria [mitochondrion] + Ornithine cytosol [cytosol] + L-Citrulline mitochondria [mitochondrion]. ornithine mitochondrial transport exchange with citruline, encoded by 10166.
- L-Citrulline mitochondria [mitochondrion] <-> L-Citrulline cytosol [cytosol]. citrulline mitochondrial transport via proton antiport, encoded by 10166.
- Pyruvate cytosol [cytosol] + H+ cytosol [cytosol] <-> H+ mitochondria [mitochondrion] + Pyruvate mitochondria [mitochondrion]. Pyruvate mitochondrial transport via proton symport, encoded by 6566.
- 4-Methyl-2-oxopentanoate cytosol [cytosol] + H+ cytosol [cytosol] -> H+ mitochondria [mitochondrion] + 4-Methyl-2-oxopentanoate mitochondria [mitochondrion]. 4-methyl-2-oxopentanoate mitochondrial transport  via proton symport, no gene assigned.
- Fe2+ cytosol [cytosol] + H+ cytosol [cytosol] -> H+ mitochondria [mitochondrion] + Fe2+ [mitochondrion]. iron (II) transport, no gene assigned.

Genes: 10166, 788, 1468, 6566, 291, 292, 293, 343, 8034

Subsystem: Transport, Mitochondrial